Organism: Methanococcus maripaludis (strain DSM 14266 / JCM 13030 / NBRC 101832 / S2 / LL)

Sub-pathway: FMN from riboflavin (CTP route)
Step 1 of 1: Riboflavin kinase, gene ribK (MMP0184), UniProt Q6M0T4, EC 2.7.1.161
  riboflavin + CTP = CDP + FMN + H(+) [RHEA:25021]
  Cofactors: Mg(2+)
  Function: Catalyzes the CTP-dependent phosphorylation of riboflavin (vitamin B2) to form flavin mononucleotide (FMN).
  Evidence for the pathway: by sequence model

Pathway: FMN biosynthesis (cofactor biosynthesis) in Methanococcus maripaludis (strain DSM 14266 / JCM 13030 / NBRC 101832 / S2 / LL).
